Organism: Homo sapiens
Source: UniProt family, family

Members (4):
- NXPH1, NXPH2, NXPH3, NXPH4

Category: Neurexophilin